1-deoxy-D-xylulose 5-phosphate biosynthesis in Haemophilus influenzae (strain PittGG)

Class: Metabolic intermediate biosynthesis

Sub-pathway: 1-deoxy-D-xylulose 5-phosphate from D-glyceraldehyde 3-phosphate and pyruvate
Step 1 of 1: 1-deoxy-D-xylulose-5-phosphate synthase, gene dxs (CGSHiGG_01080), UniProt A5UEV6, EC 2.2.1.7
  D-glyceraldehyde 3-phosphate + pyruvate + H(+) = 1-deoxy-D-xylulose 5-phosphate + CO2 [RHEA:12605]
  Cofactors: Mg(2+), thiamine diphosphate
  Function: Catalyzes the acyloin condensation reaction between C atoms 2 and 3 of pyruvate and glyceraldehyde 3-phosphate to yield 1-deoxy-D-xylulose-5-phosphate (DXP).
  Evidence for the pathway: by sequence model
